Ramipril Action Pathway (SMP0000154, PW000232)

Organism: Homo sapiens
Category: Metabolite Pathway / Drug Action

Summary:
Ramipril (trade name: Altace) belongs to the class of drugs known as angiotensin-converting enzyme (ACE) inhibitors and is used primarily to lower high blood pressure (hypertension). This drug can also be used in the treatment of congestive heart failure and type II diabetes. Ramipril is a prodrug which, following oral administration, undergoes biotransformation in vivo into its active form ramiprilat via cleavage of its ester group by the liver. Angiotensin-converting enzyme (ACE) is a component of the body's renin–angiotensin–aldosterone system (RAAS) and cleaves inactive angiotensin I into the active vasoconstrictor angiotensin II. ACE (or kininase II) also degrades the potent vasodilator bradykinin. Consequently, ACE inhibitors decrease angiotensin II concentrations and increase bradykinin concentrations resulting in blood vessel dilation and thereby lowering blood pressure.

Proteins:
Angiotensinogen (AGT, P01019); Angiotensin-converting enzyme (ACE, P12821); Renin (REN, P00797)

Metabolites:
Angiotensin I; Angiotensin II; Ramipril; Ramiprilat

Steps:
1. Transport: Angiotensin-converting enzyme (ACE) => Angiotensin-converting enzyme (ACE)
2. Transport: Angiotensinogen (AGT) => Angiotensinogen (AGT)
3. Angiotensinogen (AGT) => Unknown + Angiotensin I; enzyme: Renin (REN); EC 3.4.23.15
4. Angiotensin I => Angiotensin II; enzyme: Angiotensin-converting enzyme (ACE)
5. Transport: Renin (REN) => Renin (REN)
6. Ramipril => Ramiprilat
7. Transport: Ramiprilat => Ramiprilat [Extracellular Space]

Regulation:
Inhibition (-): Ramiprilat inhibition of ACE; Ramiprilat [Extracellular Space]; Angiotensin-converting enzyme (ACE) [Extracellular Space]

Linked pathways:
Ramiprilat inhibition of ACE

References:
PMID 2138076, PMID 1649623, PMID 10769174, PMID 10969042, PMID 6324167, PMID 3530608, PMID 6391881, PMID 6089875, PMID 2924688, PMID 1692023, PMID 29190205, PMID 23886814, PMID 24459521, PMID 19427492